TRNA-queuosine biosynthesis in Ruthia magnifica subsp. Calyptogena magnifica

Class: tRNA modification

Member: NADPH-dependent 7-cyano-7-deazaguanine reductase, gene queF (Rmag_0479), UniProt A1AWC8, EC 1.7.1.13
  7-aminomethyl-7-carbaguanine + 2 NADP(+) = 7-cyano-7-carbaguanine + 2 NADPH + 3 H(+) [RHEA:13409]
  Location: Cytoplasm
  Function: Catalyzes the NADPH-dependent reduction of 7-cyano-7-deazaguanine (preQ0) to 7-aminomethyl-7-deazaguanine (preQ1).
  Evidence for the pathway: by sequence model
